Organism: Staphylococcus epidermidis (strain ATCC 12228 / FDA PCI 1200)

Sub-pathway: L-histidine from 5-phospho-alpha-D-ribose 1-diphosphate
Step 1 of 9: ATP phosphoribosyltransferase, gene hisG (SE_0271), UniProt Q8CTV1, EC 2.4.2.17
  1-(5-phospho-beta-D-ribosyl)-ATP + diphosphate = 5-phospho-alpha-D-ribose 1-diphosphate + ATP [RHEA:18473]
  Location: Cytoplasm
  Function: Catalyzes the condensation of ATP and 5-phosphoribose 1-diphosphate to form N'-(5'-phosphoribosyl)-ATP (PR-ATP). Has a crucial role in the pathway because the rate of histidine biosynthesis seems to be controlled primarily by regulation of HisG enzymatic activity.
  Evidence for the pathway: by sequence model
Step 1 of 9: ATP phosphoribosyltransferase regulatory subunit, gene hisZ (SE_0270), UniProt Q8CTV2
  Location: Cytoplasm
  Function: Required for the first step of histidine biosynthesis. May allow the feedback regulation of ATP phosphoribosyltransferase activity by histidine (By similarity).
Step 2 of 9: Histidine biosynthesis bifunctional protein HisIE, gene hisI (SE_0277), UniProt Q8CQ91, EC 3.5.4.19, 3.6.1.31
  1-(5-phospho-beta-D-ribosyl)-ATP + H2O = 1-(5-phospho-beta-D-ribosyl)-5'-AMP + diphosphate + H(+) [RHEA:22828]
  1-(5-phospho-beta-D-ribosyl)-5'-AMP + H2O = 1-(5-phospho-beta-D-ribosyl)-5-[(5-phospho-beta-D-ribosylamino)methylideneamino]imidazole-4-carboxamide [RHEA:20049]
  Location: Cytoplasm
  Evidence for the pathway: by sequence model
Step 3 of 9: Histidine biosynthesis bifunctional protein HisIE, gene hisI (SE_0277), UniProt Q8CQ91, EC 3.5.4.19, 3.6.1.31
  1-(5-phospho-beta-D-ribosyl)-ATP + H2O = 1-(5-phospho-beta-D-ribosyl)-5'-AMP + diphosphate + H(+) [RHEA:22828]
  1-(5-phospho-beta-D-ribosyl)-5'-AMP + H2O = 1-(5-phospho-beta-D-ribosyl)-5-[(5-phospho-beta-D-ribosylamino)methylideneamino]imidazole-4-carboxamide [RHEA:20049]
  Location: Cytoplasm
  Evidence for the pathway: by sequence model
Step 4 of 9: 1-(5-phosphoribosyl)-5-[(5-phosphoribosylamino)methylideneamino] imidazole-4-carboxamide isomerase, gene hisA (SE_0275), UniProt Q8CQ93, EC 5.3.1.16
  1-(5-phospho-beta-D-ribosyl)-5-[(5-phospho-beta-D-ribosylamino)methylideneamino]imidazole-4-carboxamide = 5-[(5-phospho-1-deoxy-D-ribulos-1-ylimino)methylamino]-1-(5-phospho-beta-D-ribosyl)imidazole-4-carboxamide [RHEA:15469]
  Location: Cytoplasm
  Evidence for the pathway: by sequence model
Step 5 of 9: Imidazole glycerol phosphate synthase subunit HisF, gene hisF (SE_0276), UniProt Q8CQ92, EC 4.3.2.10
  5-[(5-phospho-1-deoxy-D-ribulos-1-ylimino)methylamino]-1-(5-phospho-beta-D-ribosyl)imidazole-4-carboxamide + L-glutamine = D-erythro-1-(imidazol-4-yl)glycerol 3-phosphate + 5-amino-1-(5-phospho-beta-D-ribosyl)imidazole-4-carboxamide + L-glutamate + H(+) [RHEA:24793]
  Location: Cytoplasm
  Evidence for the pathway: by sequence model
Step 5 of 9: Imidazole glycerol phosphate synthase subunit HisH, gene hisH (SE_0274), UniProt Q8CTV0, EC 4.3.2.10, 3.5.1.2
  5-[(5-phospho-1-deoxy-D-ribulos-1-ylimino)methylamino]-1-(5-phospho-beta-D-ribosyl)imidazole-4-carboxamide + L-glutamine = D-erythro-1-(imidazol-4-yl)glycerol 3-phosphate + 5-amino-1-(5-phospho-beta-D-ribosyl)imidazole-4-carboxamide + L-glutamate + H(+) [RHEA:24793]
  L-glutamine + H2O = L-glutamate + NH4(+) [RHEA:15889]
  Location: Cytoplasm
  Evidence for the pathway: by sequence model
Step 6 of 9: Imidazoleglycerol-phosphate dehydratase, gene hisB (SE_0273), UniProt Q8CQ94, EC 4.2.1.19
  D-erythro-1-(imidazol-4-yl)glycerol 3-phosphate = 3-(imidazol-4-yl)-2-oxopropyl phosphate + H2O [RHEA:11040]
  Location: Cytoplasm
  Evidence for the pathway: by sequence model
Step 7 of 9: Histidinol-phosphate aminotransferase, gene hisC (SE_0504), UniProt Q8CTG8, EC 2.6.1.9
  L-histidinol phosphate + 2-oxoglutarate = 3-(imidazol-4-yl)-2-oxopropyl phosphate + L-glutamate [RHEA:23744]
  Cofactors: pyridoxal 5'-phosphate
  Evidence for the pathway: by sequence model
Step 9 of 9: Histidinol dehydrogenase, gene hisD (SE_0272), UniProt Q8CQ95, EC 1.1.1.23
  L-histidinol + 2 NAD(+) + H2O = L-histidine + 2 NADH + 3 H(+) [RHEA:20641]
  Cofactors: Zn(2+)
  Function: Catalyzes the sequential NAD-dependent oxidations of L-histidinol to L-histidinaldehyde and then to L-histidine.
  Evidence for the pathway: by sequence model

Pathway: L-histidine biosynthesis (amino-acid biosynthesis) in Staphylococcus epidermidis (strain ATCC 12228 / FDA PCI 1200).
